MNXR164189: reaction in the MetaNetX namespace

Reaction: a holo-[Bmp1 prolyl-carrier protein] + tribromopyrrole-2-carboxylate + H(+) = O-[S-(3,4,5-tribromopyrrole-2-carbonyl)pantetheine-4'-phosphoryl]serine residue + H2O
Mass and charge balanced.
EC numbers: 3.1.2

The same reaction in each source database:
- MetaCyc RXN-19073: a 3,4,5-tribromo-1H-pyrrole-2-carbonyl-[Bmp1 prolyl-carrier protein] + H2O => a holo-[Bmp1 prolyl-carrier protein] + tribromopyrrole-2-carboxylate + H+
